Relations of Homo sapiens CAMK1 in Comparative Toxicogenomics Database, through Pathway Commons
Gene-to-gene relations here were derived automatically, often by joining two papers through a shared chemical. They need not mean that one gene acts on the other.

CAMK1 has its state changed by OGA.
CAMK1 is affected by 4,4'-sulfonyldiphenol [PMID 34186270]; CGP 52608 [PMID 28238834]; KN-93 [PMID 12193581, 20832391]; S-(1,2-dichlorovinyl)-L-cysteine [PMID 35811015]; acrylamide [PMID 32763439]; all-trans-retinoic acid [PMID 15498508, 15894607]; aristolochic acid A [PMID 33212167]; atrazine [PMID 22378314]; benzo[a]pyrene [PMID 27901495]; bisphenol A [PMID 34186270]; cisplatin [PMID 27392435]; cobalt dichloride [PMID 19320972]; copper(II) sulfate [PMID 19549813]; diuron [PMID 35967413]; enzyme inhibitor [PMID 23301498]; ivermectin [PMID 32959892]; lipopolysaccharide [PMID 35811015]; nickel sulfate [PMID 16780908]; ozone [PMID 35430440]; phorbol 13-acetate 12-myristate [PMID 20590612]; quercetin [PMID 15309432]; sodium dichromate [PMID 17685462]; sunitinib [PMID 31533062]; tamibarotene [PMID 15498508].
CAMK1 is in a complex with RORA.